C5x-C8y:*-*:C2x+C2y+O5x-C8x+C8y+O1a; C5x-C8y:O5x+*-*+X:C2x+C2y-C8x+C8y
KEGG reaction class RC03351 (atom-type changes at the reaction centre, the different atoms and the matched atoms)

Substrate-product pairs
* 2,4,5-Trichlorophenol / 2,5-Dichloro-p-benzoquinone

Reactions
* 2,4,5-Trichlorophenol + FADH2 + Oxygen <=> 2,5-Dichloro-p-benzoquinone + FAD + H2O + Cl- (R05447)

Pathways
* Chlorocyclohexane and chlorobenzene degradation (rn00361)
* Metabolic pathways (rn01100)
* Microbial metabolism in diverse environments (rn01120)

Orthologs
* flavin reductase [EC:1.5.1.37] (K15245)
* chlorophenol-4-monooxygenase [EC:1.14.14.173 1.14.14.-] (K15246)
